Pathway: methanogenesis from CO(2)
Organism: Methanothermobacter thermautotrophicus (Methanobacterium thermoformicicum)

Class: One-carbon metabolism

Sub-pathway: 5,10-methylene-5,6,7,8-tetrahydromethanopterin from 5,10-methenyl-5,6,7,8-tetrahydromethanopterin (hydrogen route)
Step 1 of 1: 5,10-methenyltetrahydromethanopterin hydrogenase, gene hmd, UniProt Q50758, EC 1.12.98.2
  5,10-methenyl-5,6,7,8-tetrahydromethanopterin + H2 = 5,10-methylenetetrahydromethanopterin + H(+) [RHEA:20017]
  Function: Catalyzes the reversible reduction of methenyl-H(4)MPT(+) to methylene-H(4)MPT.
